# ScrR regulon

Organism: Enterobacter sp. 638
Source: RegPrecise 3
Regulator type: Transcription factor
Regulation mode: repressor
Size: 5 genes in 2 operons
Method: comparative genomics reconstruction; positions are relative to the first gene's start codon

Regulated operons:
Operon scrK
  Site: TAGCTAAACCGGTTTAACAT at -41 (score 6.4)
  scrK (Ent638_2019): Fructokinase (EC 2.7.1.4)
Operon scrY-scrA-scrB-scrR
  Sites: TTACTAAAACGGTTTAGCAA at -120 (score 5.8); AAACTAAACCGGTTTAGCAA at -60 (score 6.3)
  scrY (Ent638_2020): Putative sucrose porin
  scrA (Ent638_2021): PTS system sucrose-specific EIIBC component, EC=2.7.1.69
  scrB (Ent638_2022): Sucrose-6-phosphate hydrolase (sucrase) EC=3.2.1.26
  scrR (Ent638_2023): Sucrose operon repressor ScrR, LacI family

Biological process: Sucrose utilization
Effector: Sucrose-6-phosphate
Regulator family: LacI
Regulator locus tag: Ent638_2023
Regulog: ScrR - Enterobacteriales
